Organism: Pseudomonas paraeruginosa (strain DSM 24068 / PA7) (Pseudomonas aeruginosa (strain PA7))

Member: 7-cyano-7-deazaguanine synthase, gene queC (PSPA7_4532), UniProt A6V9Z6, EC 6.3.4.20
  7-carboxy-7-carbaguanine + NH4(+) + 2 ATP => 7-cyano-7-carbaguanine + 2 AMP + 2 diphosphate + 2 H(+) [RHEA:27982]
  7-carboxy-7-carbaguanine + ATP + H(+) => 7-carboxyadenylyl-7-carbaguanine + diphosphate [RHEA:85175]
  7-carboxyadenylyl-7-carbaguanine + NH4(+) => 7-amido-7-carbaguanine + AMP + 2 H(+) [RHEA:85179]
  7-amido-7-carbaguanine + ATP => 7-iminomethyladenylyl-7-carbaguanine + diphosphate [RHEA:85183]
  7-iminomethyladenylyl-7-carbaguanine => 7-cyano-7-carbaguanine + AMP + H(+) [RHEA:85187]
  Cofactors: Zn(2+)
  Function: Catalyzes the ATP-dependent conversion of 7-carboxy-7-deazaguanine (CDG) to 7-cyano-7-deazaguanine (preQ(0)).
  Evidence for the pathway: by sequence model

Pathway: 7-cyano-7-deazaguanine biosynthesis (purine metabolism) in Pseudomonas paraeruginosa (strain DSM 24068 / PA7) (Pseudomonas aeruginosa (strain PA7)).
